Reaction: (R)-2-Chloro-1-phenylethanol <-> HCl + Styrene oxide (SABIO-RK)

Agrobacterium tumefaciens: In C-halide compounds (EC 3.8.1).
  - (R)-2-Chloro-1-phenylethanol => HCl + Styrene oxide; rate law Michaelis-Menten; recombinant; pH 7.5, 30 °C; Km((R)-2-Chloro-1-phenylethanol) 0.00037 M, kcat 12.1 s^-1, kcat/Km((R)-2-Chloro-1-phenylethanol) 3.3e+04 M^-1 s^-1